RHEA:27858: 2',3'-cyclic-nucleotide 2'-phosphodiesterase

Enzyme classification: EC 3.1.4.16, 2',3'-cyclic-nucleotide 2'-phosphodiesterase
Equation: 2',3'-cyclophospho-GMP + H2O = 3'-GMP + H(+)
Left side:
- 2',3'-cyclophospho-GMP [2',3'-cyclic GMP(1−)]: CHEBI:60837; formula C10H11N5O7P, charge -1; SMILES Nc1nc2c(ncn2[C@@H]2O[C@H](CO)[C@H]3OP(=O)([O-])O[C@H]32)c(=O)[nH]1
- H2O [water]: CHEBI:15377; formula H2O, charge 0; SMILES O
Right side:
- 3'-GMP [guanosine 3'-monophosphate(2−)]: CHEBI:60732; formula C10H12N5O8P, charge -2; SMILES Nc1nc2c(ncn2[C@@H]2O[C@H](CO)[C@@H](OP(=O)([O-])[O-])[C@H]2O)c(=O)[nH]1
- H(+) [hydron]: CHEBI:15378; formula H, charge 1; SMILES [H+]
Reaction SMILES (left to right): NC1=NC2=C(N=CN2[C@@H]2O[C@H](CO)[C@H]3OP(=O)([O-])O[C@H]32)C(=O)N1.[H]O[H]>>NC1=NC2=C(N=CN2[C@@H]2O[C@H](CO)[C@@H](OP(=O)([O-])[O-])[C@H]2O)C(=O)N1.[H+]
Status: approved, chemically balanced.
Gene Ontology function: GO:0008663 2',3'-cyclic-nucleotide 2'-phosphodiesterase activity
Cross-references: EcoCyc RXN-14064; MetaCyc RXN-14064; KEGG R05135
Specific form of: a nucleoside 2',3'-cyclic phosphate + H2O = a nucleoside 3'-phosphate + H(+) (RHEA:19621)

Enzymes curated in Swiss-Prot (2 proteins, 2 organisms):
- Mycobacterium tuberculosis (strain ATCC 25618 / H37Rv): Rv0805, cAMP/cGMP dual specificity phosphodiesterase Rv0805 (P9WP65; experimental; PMID:18757371)
- Mycobacterium tuberculosis (strain CDC 1551 / Oshkosh): icc, cAMP/cGMP dual specificity phosphodiesterase MT0825 (P9WP64; by similarity)

Literature: PMID:3005231
